RIN2
Organism: Homo sapiens
Identifier: Q8WYP3
Protein name: Ras and Rab interactor 2

Regulation collected from pathway and interaction resources:
1. EGFR (Epidermal growth factor receptor) acts on RIN2 [DOMINO, PhosphoPoint, SPIKE; PMID 16273093]
2. ERBB2 (Receptor tyrosine-protein kinase erbB-2) acts on RIN2 [DOMINO, PhosphoPoint, SPIKE; PMID 16273093]
3. Signalling regulators without a cited paper, each activates RIN2: HRAS [Wang]
4. AR (Androgen receptor) regulates transcription of RIN2 [HOCOMOCO, HTRIdb, ReMap, DoRothEA confidence C; PMID 20610535]
5. E2F4 (Transcription factor E2F4) regulates transcription of RIN2 [HTRIdb; PMID 17531812]
6. Binding partners, no direction known: RAB5B [HPRD, Lit-BM-17; PMID 11733506]

Intercellular roles and location: intracellular